N-acetylmuramoyl-L-alanyl-D-isoglutaminyl-N-(beta-D-asparaginyl)-L-lysyl-D-alanyl-D-alanine-diphosphoundecaprenyl-N-acetylglucosamine (cpd23331) in ModelSEED biochemistry

formula C98H161N11O27P2, charge -2, mass 1987.0; SMILES CC(=O)N[C@H]1[C@H](O[C@H]2[C@H](O[C@H](C)C(=O)N[C@@H](C)C(=O)N[C@H](CCC(=O)N[C@@H](CCCCNC(=O)C[C@@H]([NH3+])C(N)=O)C(=O)N[C@H](C)C(=O)N[C@H](C)C(=O)[O-])C(N)=O)[C@@H](NC(C)=O)[C@@H](OP(=O)([O-])OP(=O)([O-])OC/C=C(/C)CC/C=C(/C)CC/C=C(/C)CC/C=C(/C)CC/C=C(/C)CC/C=C(/C)CC/C=C(/C)CC/C=C(/C)CC/C=C(\C)CC/C=C(\C)CCC=C(C)C)O[C@@H]2CO)O[C@H](CO)[C@@H](O)[C@@H]1O; InChIKey XAUMPDVJCISGEL-SNILWHOYSA-L

Synonyms: Und-PP-[beta-D-GlcNAc-(1->4)]-MurNAc-L-Ala-gamma-D-iGln-(6-N-beta-D-Asn)-L-Lys-D-Ala-D-Ala; [beta-GlcNAc-(1-4)-Mur2Ac(oyl-L-Ala-gamma-D-iGln-6-N-(beta-D-Asn)-L-Lys-D-Ala-D-Ala)]n; beta-D-GlcNAc-(1->4)-MurNAc[oyl-L-Ala-gamma-D-iGln-(6-N-beta-D-Asn)-L-Lys-D-Ala-D-Ala]-PP-Und; ditrans,octacis-undecaprenyldiphospho-N-acetyl-(N-acetylglucosaminyl)muramoyl-L-alanyl-gamma-D-isoglutaminyl-N-(beta-D-asparaginyl)-L-lysyl-D-alanyl-D-alanine

MetaCyc CPD-12295

Formed in:
- ATP + NH3 + N-acetylmuramoyl-L-alanyl-D-isoglutaminyl-N-(beta-D-asparatyl)-L-lysyl-D-alanyl-D-alanine-diphosphoundecaprenyl-N-acetylglucosamine <=> PPi + AMP + H+ + N-acetylmuramoyl-L-alanyl-D-isoglutaminyl-N-(beta-D-asparaginyl)-L-lysyl-D-alanyl-D-alanine-diphosphoundecaprenyl-N-acetylglucosamine (rxn21649, EC 6.3.1.-)
- H+ + Bactoprenyl diphosphate => N-acetylmuramoyl-L-alanyl-D-isoglutaminyl-N-(beta-D-asparaginyl)-L-lysyl-D-alanyl-D-alanine-diphosphoundecaprenyl-N-acetylglucosamine (rxn58039)
- H+ [outside] + N-acetylmuramoyl-L-alanyl-D-isoglutaminyl-N-(beta-D-asparaginyl)-L-lysyl-D-alanyl-D-alanine-diphosphoundecaprenyl-N-acetylglucosamine [inside] <=> H+ [inside] + N-acetylmuramoyl-L-alanyl-D-isoglutaminyl-N-(beta-D-asparaginyl)-L-lysyl-D-alanyl-D-alanine-diphosphoundecaprenyl-N-acetylglucosamine [outside] (rxn58715)
Consumed in:
- 2 N-acetylmuramoyl-L-alanyl-D-isoglutaminyl-N-(beta-D-asparaginyl)-L-lysyl-D-alanyl-D-alanine-diphosphoundecaprenyl-N-acetylglucosamine <=> H+ + Bactoprenyl diphosphate + a peptidoglycan dimer (E. faeciums) (rxn21662, EC 2.4.1.129)
- H2O + N-acetylmuramoyl-L-alanyl-D-isoglutaminyl-N-(beta-D-asparaginyl)-L-lysyl-D-alanyl-D-alanine-diphosphoundecaprenyl-N-acetylglucosamine <=> D-Alanine + N-acetylmuramoyl-L-alanyl-D-isoglutaminyl-N-(beta-D-asparaginyl)-L-lysyl-D-alanine-diphosphoundecaprenyl-N-acetylglucosamine (rxn58017)